Cell division protein ZapA (zapA, b2910, UniProt P0ADS2)

Organism: Escherichia coli K-12 MG1655
General function: septin ring assembly
Specific function: Activator of cell division through the inhibition of FtsZ GTPase activity, therefore promoting FtsZ assembly into bundles of protofilaments necessary for the formation of the division Z ring. It is recruited early at mid-cell but it is not essential for cell division.

Gene Ontology:
Function: barrier septum assembly; cell division; cell division site; cell septum; cytoplasm; FtsZ-dependent cytokinesis; identical protein binding; plasma membrane; septin ring assembly